EC 4.1.1.57: methionine decarboxylase (BRENDA)
Reaction: L-methionine = 3-(methylsulfanyl)propanamine + CO2
Class: Lyases > Carbon-carbon lyases > Carboxy-lyases
Synonyms: Decarboxylase, methionine, L-Methionine decarboxylase
MetaCyc pathways: dimethylsulfoniopropanoate biosynthesis II (Spartina)

Hagino, H.; Nakayama, K. Amino acid metabolism in microorganisms. Part IV. L-Methionine decarboxylase produced by a Streptomyces strain (1968), Agric. Biol. Chem., 32, 727-733.
Organisms: Streptomyces sp., Streptomyces sp. K37
Substrates and products: L-Met -> 3-Methylthiopropanamine + CO2 (specific for) [Streptomyces sp., Streptomyces sp. K37]
Cofactors: pyridoxal 5'-phosphate (stimulates) [Streptomyces sp.]
Inhibitors (-): AgNO3 [Streptomyces sp.]; CuSO4 (slight) [Streptomyces sp.]; FeSO4 (slight) [Streptomyces sp.]; HgCl2 [Streptomyces sp.]; hydrazine [Streptomyces sp.]; hydroxylamine [Streptomyces sp.]; Isonicotinic acid hydrazide [Streptomyces sp.]; MnCl2 (slight) [Streptomyces sp.]; Semicarbazide [Streptomyces sp.]
KM: 0.0121 mM for L-Met [Streptomyces sp.]
pH optimum: 6-8 [Streptomyces sp.]
pH range: 5-9 (pH 5.0: about 20% of maximal activity, pH 9.0: about 40% of maximal activity) [Streptomyces sp.]
Temperature optimum: 40 °C [Streptomyces sp.]
Thermal stability: pyridoxal 5'-phosphate protects against heat inactivation [Streptomyces sp.]; 30 °C (30 min, stable below) [Streptomyces sp.]; 40 °C (30 min, 20% loss of activity) [Streptomyces sp.]; 50 °C (30 min, 60% loss of activity) [Streptomyces sp.]

Misono, H.; Kawabata, Y.; Toyosato, M.; Yamamoto, T.; Soda, K. Purification and properties of L-methionine decarboxylase of Streptomyces sp. (1980), Bull. Inst. Chem. Res. Kyoto Univ., 58, 323-333.
Organisms: Streptomyces sp.
Protein: strain 590, strain 591, strain 592
Natural substrates and products: L-Met -> ? (induced by L-Met)
Substrates and products: DL-Homocysteine -> 3-Thiopropanamine + CO2 (24% of the activity with L-Met); L-Ethionine -> 3-Ethylthiopropanamine + CO2 (7.8% of the activity with L-Met); L-Ethionine -> 3-Ethylthiopropanamine + CO2 (19% of the activity with L-Met); L-Ile -> 2-Methylbutylamine + CO2 (24.2% of the activity with L-Met); L-Ile -> 2-Methylbutylamine + CO2 (29% of the activity with L-Met); L-Leu -> 3-Methylbutylamine + CO2 (15% of the activity with L-Met); L-Leu -> 3-Methylbutylamine + CO2 (5.3% of the activity with L-Met); L-Met -> 3-Methylthiopropanamine + CO2; L-norleucine -> pentanamine + CO2 (45.3% of the activity with L-Met); L-norleucine -> pentanamine + CO2 (63% of the activity with L-Met); L-Norvaline -> Butylamine + CO2 (22% of the activity with L-Met); L-Norvaline -> Butylamine + CO2 (34% of the activity with L-Met); S-Ethyl-L-Cys -> 2-Ethylthioethanamine + CO2 (29.3% of the activity with L-Met); S-Ethyl-L-Cys -> 2-Ethylthioethanamine + CO2 (61% of the activity with L-Met); S-Methyl-L-Cys -> 2-Methylthioethanamine + CO2 (13% of the activity with L-Met); S-Methyl-L-Met -> 3-Dimethylthiopropanamine + CO2 (13% of the activity with L-Met)
Cofactors: pyridoxal 5'-phosphate (stimulates)
Inhibitors (-): Ag2SO4; CuSO4; cycloserine; cysteine; D-Met; FeSO4; HgCl2; Penicillamine; phenylhydrazine
KM: 5 mM for L-Met; 16 mM for L-norleucine; 44 mM for S-ethyl-L-Cys
Specific activity: 29.7 µmol/min/mg
Molecular weight: 130000 Da (gel filtration)
pH optimum: 6.4
pH range: 4.2-8.5 (pH 4.2: about 35% of maximal activity, pH 8.5: about 45% of maximal activity)
pH stability: 4.5-6 (stable in the range)
Thermal stability: 45 °C (pH 7.2, stable up to); 50 °C (pH 5.5, stable up to)

Stevenson, D.E.; Akhtar, M.; Gani, D. Structural and stereochemical studies of methionine decarboxylase from Dryopteris felix-mas (1986), Tetrahedron Lett., 27, 5661-5664.
Organisms: Dryopteris filix-mas
Substrates and products: L-Ile -> 2-Methylbutylamine + CO2 (30% of the activity with L-Met); L-Leu -> 3-Methylbutylamine + CO2 (30% of the activity with L-Met); L-Met -> 3-Methylthiopropanamine + CO2; L-norleucine -> pentanamine + CO2 (15% of the activity with L-Met); L-Norvaline -> Butylamine + CO2 (35% of the activity with L-Met); L-Val -> 2-Methylpropylamine + CO2 (15% of the activity with L-Met)

Stevenson, D.E.; Akhtar, M.; Gani, D. Streptomyces L-methionine decarboxylase: purification and properties of the enzyme and stereochemical course of substrate decarboxylation (1990), Biochemistry, 29, 7660-7666.
Organisms: Streptomyces sp.
Protein: ATCC 21020
Reaction and mechanism: L-methionine = 3-(methylsulfanyl)propanamine + CO2 (reaction with retention of configuration at Calpha)
Substrates and products: L-Ethionine -> 3-Ethylthiopropanamine + CO2; L-Ile -> 2-Methylbutylamine + CO2; L-Leu -> 3-Methylbutylamine + CO2; L-Met -> 3-Methylthiopropanamine + CO2; L-norleucine -> pentanamine + CO2; L-Norvaline -> Butylamine + CO2; S-Ethyl-L-Cys -> 2-Ethylthioethanamine + CO2
Cofactors: pyridoxal 5'-phosphate (coenzyme)
kcat: 120 s-1 for L-Met
Specific activity: 28 µmol/min/mg
Subunits: dimer (2 * 59000, SDS-PAGE)
Molecular weight: 59000 Da (2 * 59000, SDS-PAGE); 100000 Da (gel filtration)
pH optimum: 6.9

Akhtar, M.; Stevenson, D.E.; Gani, D. Fern L-methionine decarboxylase: kinetics and mechanism of decarboxylation and abortive transamination (1990), Biochemistry, 29, 7648-7660.
Organisms: Dryopteris filix-mas
Reaction and mechanism: L-methionine = 3-(methylsulfanyl)propanamine + CO2 (a His residue operates at Calpha of the quinoid intermediate)
Substrates and products: L-Met -> 3-Methylthiopropanamine + CO2

Stevenson, D.E.; Akhtar, M.; Gani, D. L-Methionine decarboxylase from Dryopteris filix-mas: purification, characterization, substrate specificity, abortive transamination of the coenzyme, and stereochemical courses of substrate decarboxylation and coenzyme transamination (1990), Biochemistry, 29, 7631-7647.
Organisms: Dryopteris filix-mas
Substrates and products: L-Ile -> 2-Methylbutylamine + CO2 (45% of the activity with L-Met); L-Leu -> 3-Methylbutylamine + CO2 (59% of the activity with L-Met); L-Met -> 3-Methylthiopropanamine + CO2; L-norleucine -> pentanamine + CO2 (51% of the activity with L-Met); L-Norvaline -> Butylamine + CO2 (78% of the activity with L-Met); L-Val -> 2-Methylpropylamine + CO2 (as active as L-Met); S-Ethyl-L-Cys -> 2-Ethylthioethanamine + CO2 (as active as L-Met)
Cofactors: pyridoxal 5'-phosphate (coenzyme)
Activators (+): detergent (required)
Inhibitors (-): D-Met (i.e. (2R)-Met)
KM: 48 mM for L-Met; 124 mM for L-Leu; 147 mM for L-norvaline; 153 mM for L-Ile; 155 mM for L-norleucine; 1000 mM for S-ethyl-L-Cys; 1100 mM for L-Val
kcat: 50 s-1 for L-Met (at pH 4.5 and below); 100 s-1 for L-Met (at pH 4.8)
Specific activity: 20 µmol/min/mg
Localisation: membrane
Source tissue: leaf (frond)
Subunits: dimer (2 * 57000, SDS-PAGE)
Molecular weight: 57000 Da (2 * 57000, SDS-PAGE); 100000 Da (gel filtration)
pH optimum: 5
Storage: -30°C, stable for several months

Kitaguchi, H.; Uchida, A.; Ishida, Y. Purification and characterization of L-methionine decarboxylase from Crypthecodinium cohnii (1999), Fish. Sci., 65, 613-617.
Organisms: Crypthecodinium cohnii
Natural substrates and products: L-methionine -> 3-methylthiopropanamine + CO2
Cofactors: pyridoxal 5'-phosphate (0.1 mM: 100% activity, 0.001 mM: 50.4% activity, 0.00001 mM: 30.4% activity. No pyridoxal 5'-phosphate added: 22% activity)
Inhibitors (-): carboxymethoxylamine hemihydrochloride (1 mM, 38.9% activity); hydroxylamine (1 mM, 1.6% activity); phenylhydrazine (1 mM, 29% activity); Semicarbazide hydrochloride (1 mM, 21.6% activity)
Specific activity: 0.021 µmol/min/mg (crude extract); 4.45 µmol/min/mg (after sequential DEAE-Cellulose, Resource-Q, Mono-Q and Superdex 200 chromatography)
Localisation: the enzyme is not membrane bound, because its activity can be solubilized into the 50 mM potassium phosphate buffer pH 7.2 without detergents
Subunits: homodimer (2 * 100000, SDS-PAGE)
Molecular weight: 100000 Da (2 * 100000, SDS-PAGE); 204000 Da (gel filtration chromatography)
pH optimum: 7.3
pH range: 6.5-8 (potassium phosphate buffer, values between 66% and 85% activity with respect to optimum pH)
Temperature optimum: 30 °C
Temperature range: 20-45 °C (retains approximately 70% activity in this range)
Stability: little effect for stabilization to add pyridoxal 5'-phosphate, glycerol or 2-mercaptoethanol
Purification: four purification steps including anion-exchange chromatography and size-exclusion chromatography

Hayashi, M.; Okada, A.; Yamamoto, K.; Okugochi, T.; Kusaka, C.; Kudou, D.; Nemoto, M.; Inagaki, J.; Hirose, Y.; Okajima, T.; Tamura, T.; Soda, K.; Inagaki, K. Gene cloning, recombinant expression, purification and characterization of L-methionine decarboxylase from Streptomyces sp. 590 (2017), J. Biochem., 161, 389-398 .
Organisms: Streptomyces sp. 590 KI-2014
Protein: mdc (A0A0G4DBU7)
Substrates and products: L-methionine -> 3-(methylsulfanyl)propanamine + CO2; L-norleucine -> pentanamine + CO2; S-methyl-L-cysteine -> 2-methylthioethanamine + CO2
Cofactors: pyridoxal 5'-phosphate
KM: 30 mM for L-methionine (pH 6.6, 55°C); 73 mM for L-norleucine (pH 6.6, 55°C)
kcat: 61 s-1 for L-norleucine (pH 6.6, 55°C); 239 s-1 for L-methionine (pH 6.6, 55°C)
kcat/KM: 0.83 mM-1 s-1 for L-norleucine (pH 6.6, 55°C); 8 mM-1 s-1 for L-methionine (pH 6.6, 55°C)
Specific activity: 9 µmol/min/mg (pH 6.6, 55°C)
Subunits: dimer (2 * 61000, SDS-PAGE)
Molecular weight: 110000 Da (gel filtration)
pH optimum: 6.6
Temperature range: 45-55 °C
pH stability: 4.6-7.6
Thermal stability: 30 °C (stable below)
Cloning: expression in Escherichia coli
Application: medicine (recombinant MetDC (0.50 U/ml) severely inhibits growth of human tumour cells A431 and MDA-MB-231, but shows relatively low cytotoxicity for human normal cell NHDF-Neo)